Data on one enzyme class from the literature (BRENDA)
Reaction: UDP-alpha-D-xylose + [protein with EGF-like domain]-L-serine = UDP + [protein with EGF-like domain]-3-O-(beta-D-xylosyl)-L-serine

Takeuchi, H.; Kantharia, J.; Sethi, M.; Bakker, H.; Haltiwanger, R. Site-specific O-glucosylation of the epidermal growth factor-like (EGF) repeats of Notch Efficiency of glycosylation is affected by proper folding and amino acid sequence of individual EGF repeats (2012), J. Biol. Chem., 287, 33934-33944 .
Organisms: Homo sapiens
Natural substrates and products: UDP-alpha-D-xylose + [Notch 2 protein with EGF-like domain]-L-serine -> UDP + [Notch 2 protein with EGF-like domain]-3-O-(beta-D-xylosyl)-L-serine (the di-serine motif within the O-glucose consensus sequence, CXSSPC, significantly enhances the enzyme activity)
Substrates and products: EGF repeats without positively charged amino acids in or around the serine (EGF20, EGF33) and EGF repeats with positively charged amino acids (EGF16, EGF28) are no good substrates for enzyme activity. Neither EGF12 nor EGF27 is a good substrate for the enzyme activity

Takeuchi, H.; Haltiwanger, R.S. Enzymatic analysis of the protein O-glycosyltransferase, Rumi, acting toward epidermal growth factor-like (EGF) repeats (2013), Methods Mol. Biol., 1022, 119-128 .
Organisms: Drosophila melanogaster
Natural substrates and products: the enzyme also functions as a protein O-glucosyltransferase; UDP-alpha-D-xylose + [Notch2 protein with EGF-like domain]-L-serine -> UDP + [Notch2 protein with EGF-like domain]-3-O-(beta-D-xylosyl)-L-serine
Purification: Ni-NTA agarose column chromatography

Li, Z.; Fischer, M.; Satkunarajah, M.; Zhou, D.; Withers, S.; Rini, J. Structural basis of Notch O-glucosylation and O-xylosylation by mammalian protein-O-glucosyltransferase 1 (POGLUT1) (2017), Nat. Commun., 8, 185 .
Organisms: Homo sapiens
Natural substrates and products: the enzyme does not require a diserine-containing glycosylation motif to efficiently xylosylate its substrates; UDP-alpha-D-xylose + [factor VII protein with EGF-like domain 1]-L-serine -> UDP + [factor VII protein with EGF-like domain 1]-3-O-(beta-D-xylosyl)-L-serine; UDP-alpha-D-xylose + [Notch1 protein with EGF-like domain 12]-L-serine -> UDP + [Notch1 protein with EGF-like domain 12]-3-O-(beta-D-xylosyl)-L-serine
Inhibitors (-): UDP-2-deoxy-2-fluoro-glucose
Crystal structure: enzyme in complexes with three different EGF-like domains and either UDP, UDP-2-deoxy-2-fluoro-glucose or UDP-methyl-glucose, hanging drop vapor diffusion method, using 10-20% (w/v) PEG 5000 MME, 50 mM MES pH 6.5, 2-10 mM CaCl2, 0-250 mM NaCl, 5-10% (v/v) glycerol or 2-methyl-2,4-pentanediol
Purification: IgG Sepharose affinity chromatography, HiTrap Sepharose column chromatography, and Superdex 200 gel filtration

Lee, T.V.; Sethi, M.K.; Leonardi, J.; Rana, N.A.; Buettner, F.F.; Haltiwanger, R.S.; Bakker, H.; Jafar-Nejad, H. Negative regulation of Notch signaling by xylose (2013), PLoS Genet., 9, e1003547 .
Organisms: Drosophila melanogaster
Natural substrates and products: UDP-alpha-D-xylose + [Notch protein with EGF-like domain]-L-serine -> UDP + [Notch protein with EGF-like domain]-3-O-(beta-D-xylosyl)-L-serine
Function: malfunction (enzyme mutations result in the loss of wing veins and head bristles. Notch surface expression in the pupal wing is increased upon loss of the enzyme); physiological function (xylosylation of epidermal growth factor-like repeats 16-20 by the enzyme negatively regulates the surface expression of the Notch receptor)

Takeuchi, H.; Fernandez-Valdivia, R.; Caswell, D.; Nita-Lazar, A.; Rana, N.; Garner, T.; Weldeghiorghis, T.; Macnaughtan, M.; Jafar-Nejad, H.; Haltiwanger, R. Rumi functions as both a protein O-glucosyltransferase and a protein O-xylosyltransferase (2011), Proc. Natl. Acad. Sci. USA, 108, 16600-16605 .
Organisms: Homo sapiens, Mus musculus
Natural substrates and products: the enzyme functions as both a protein O-glucosyltransferase and a protein O-xylosyltransferase [Mus musculus, Homo sapiens]; UDP-alpha-D-xylose + [factor VII protein with EGF-like domain]-L-serine -> UDP + [factor VII protein with EGF-like domain]-3-O-(beta-D-xylosyl)-L-serine [Mus musculus, Homo sapiens]
Metals and ions: Mn2+ (10 mM used in assay conditions) [Mus musculus]
Variants: G169E (inactive) [Mus musculus]
Cloning: expressed in Drosophila melanogaster mutant clones [Mus musculus, Homo sapiens]

Enzyme: EC 2.4.2.63: EGF-domain serine xylosyltransferase.
Class: Transferases > Glycosyltransferases > Pentosyltransferases
Synonyms: CG9996, glucoside xylosyltransferase, Poglut, POGLUT1, Poxylt, protein O-xylosyltransferase, protein-O-glucosyltransferase 1, Rumi, Shams
KEGG pathways: Glycosaminoglycan biosynthesis - chondroitin sulfate / dermatan sulfate; Glycosaminoglycan biosynthesis - heparan sulfate / heparin
MetaCyc pathways: glycosaminoglycan-protein linkage region biosynthesis
Takeuchi 2012, Names used: Poxylt; protein O-xylosyltransferase; Rumi
Takeuchi 2013, Names used: Rumi
Li 2017, Protein: POGLUT1 (Q8NBL1)
Li 2017, Names used: POGLUT1; protein-O-glucosyltransferase 1; Rumi
Lee 2013, Names used: CG9996; glucoside xylosyltransferase; Shams
Takeuchi 2011, Names used: Poglut [Mus musculus, Homo sapiens]; Rumi [Mus musculus, Homo sapiens]